MNXR107619: R02618

Reaction: NADH (MNXM10) + H(+) (MNXM1) + 3-sulfinopyruvate (MNXM2484) + NH4(+) (MNXM729302) = 3-sulfino-L-alanine (MNXM1364516) + NAD(+) (MNXM8) + H2O (WATER)
Mass and charge balanced.
EC numbers: 1.4.1.-

The same reaction in each source database:
- KEGG R02618: 3-Sulfino-L-alanine + NAD+ + H2O <=> 3-Sulfinylpyruvate + Ammonia + NADH + H+
- ModelSEED rxn01905 (R02618): H2O + NAD + 3-Sulfinoalanine = NADH + NH3 + H+ + 3-Sulfinopyruvate
- VMH 3SALAOR: Water + Nicotinamide adenine dinucleotide + 3-Sulfino-L-alanine => Nicotinamide adenine dinucleotide - reduced + Ammonium + 3-Sulfinopyruvate
